Curated chemical-gene interactions, Comparative Toxicogenomics Database
Organism: Rattus norvegicus

Effects on cell and tissue processes:
- the compound inhibits the reaction [Rosiglitazone results in increased apoptotic process], in Aorta, Muscle, Smooth, Vascular, Cells, Cultured (PMID 12897060)

Compound: 1-(hexylthio)-2-(hexanoylamino)-1,2-dideoxy-sn-glycero-3-phosphocholine (MeSH C081346)
